# plexin
Organism: Homo sapiens
Source: Surfaceome, functional category of intercellular communication
Parent category: receptor

Members (9):
PLXNA1, PLXNA2, PLXNA3, PLXNA4, PLXNB1, PLXNB2, PLXNB3, PLXNC1, PLXND1